A KEGG ortholog group

[Pathways]
  SNARE interactions in vesicular transport (map04130)
  Autophagy - animal (map04140)
  Phagosome (map04145)

[Functional classification]
  KEGG Orthology (KO) > Brite Hierarchies > Protein families: genetic information processing > Membrane trafficking
  KEGG Orthology (KO) > Brite Hierarchies > Protein families: signaling and cellular processes > Exosome
  Membrane trafficking > SNARE > Syntaxin (Qa) > Stx-Endo
  Exosome > Exosomal proteins > Exosomal proteins of haemopoietic cells  (B-cell, T-cell, DC-cell, reticulocyte, and mast cell)

The ortholog described above: syntaxin 7
KEGG ortholog K08488
Symbol: STX7

[Genes in model organisms]
  Homo sapiens (human): STX7
  Mus musculus (house mouse): Stx7
  Drosophila melanogaster (fruit fly): Syx7
  Rattus norvegicus (rat): Stx7
  Danio rerio (zebrafish): stx7l

[References]
  Wang H et al. Human syntaxin 7: a Pep12p/Vps6p homologue implicated in vesicle trafficking to lysosomes. Gene 199:39-48 (1997) PMID:9358037
